Regulon: SsuR regulon
Organism: Corynebacterium amycolatum SK46
Source: RegPrecise 3
Regulator type: Transcription factor
Regulation mode: activator
Size: 4 genes in 2 operons
Method: comparative genomics reconstruction; positions are relative to the first gene's start codon
Biological process: Sulfur metabolism
Effector: Sulfite; Sulfate
Regulator family: ROK
Regulator locus tag: CORAM0001_0385
Regulog: SsuR - Corynebacteriaceae

Regulated operons:
Operon ssuR
  Site: TTTTACAACGTGAATAT at -104 (score 4.6)
  ssuR (CORAM0001_0385): Sulfur metabolism transcriptional regulator SsuR, ROK family
Operon ssuD-ssuI-seuA
  Site: ATATTCACGTTGTAAAA at -59 (score 4.6)
  ssuD (CORAM0001_0384): Alkanesulfonate monoxygenase
  ssuI (CORAM0001_0383): Predicted flavin-dependent reductase
  seuA (CORAM0001_0382): Predicted monooxygenase
